DPYSL3 (dihydropyrimidinase-like 3)
Signalling relations curated in SPIKE. Organism: Homo sapiens.

Interacts with: DISC1 (Y2H) [PMID 17043677, 17145710]